Reversible hydration of carbon dioxide

Organism: Homo sapiens
Source: Reactome R-HSA-1475029; GO: bicarbonate transport (GO:0015701)

Carbonic anhydrases reversibly catalyze the hydration of carbon dioxide and directly produce bicarbonate and protons, bypassing the formation of carbonic acid (reviewed in Lindskog 1997, Breton 2001, Esbaugh and Tufts 2006, Boron 2010, Gilmour 2010). Carbonic anhydrase deprotonates water to yield a zinc-hydroxyl group and a proton which is transferred to external buffer molecules via histidine or glutamate residues in carbonic anhydrase. The hydroxyl group reacts with carbon dioxide in the active site to yield bicarbonate. A water molecule displaces the bicarbonate and the reaction cycle begins again. There are currently 12 known active carbonic anhydrases in humans.
References, PMID: 9336012, 19879980, 11875253, 16679072, 20541618

Parent pathway: Metabolism

Steps (the source gives no order; links and order are inferred where one step's product is used by another):

Step 1. Carbonic anhydrase hydrates carbon dioxide (cytosol)
Reaction: CO2 + H2O -> HCO3- + H+
Takes place in: cytosol
Enzyme or catalyst: CA1,2,3,7,13:Zinc, carbonate dehydratase activity (EC 4.2.1.1)
Carbonic anhydrase I (CA1, Khalifah 1971, Simonsson et al. 1982, Ren and Lindskog 1992), carbonic anyhydrase II (CA2, Tibell et al. 1984, Jones and Shaw 1983, Pesando 1975, Ghannam et al. 1986), carbonic anhydrase III (CA3, Carter et al. 1979, Tu et al. 1990, Tu et al. 1994, Tu et al. 1998, Silverman et al. 1993), carbonic anhydrase VII (CA7, Bootorabi et al. 2010, Gitto et al. 2010) hydrate carbon dioxide to yield bicarbonate and a proton. Carbonic anhydrase deprotonates water to yield a zinc-hydroxyl group and a proton which is transferred to external buffer molecules via histidine or glutamate residues in carbonic anhydrase. The hydroxyl group reacts with carbon dioxide in the active site to yield bicarbonate. A water molecule displaces the bicarbonate and the reaction cycle begins again (reviewed in Lindskog 1997). Depending on the concentrations of reactants the reaction is reversible.
CA2 and CA7 have high catalytic activity, CA1 has low activity (10% of the activity of CA2), and CA3 has very low activity (1% of the activity of CA2). CA1 and CA2 are found in erythrocytes. CA2 is also found in kidney, lung, and white muscle where it facilitates diffusion of carbon dioxide. CA3 is found in red muscle where it participates in resistance against oxidative stress.
Where:
  HCO3- = hydrogencarbonate
  CA1,2,3,7,13:Zinc = any of CA1:Zn2+, CA2:Zn2+, CA3:Zinc, CA7:Zinc, CA13:Zinc
  CA1:Zn2+ = complex of CA1, Zn2+
  CA2:Zn2+ = complex of CA2, Zn2+
  CA3:Zinc = complex of CA3, Zn2+
  CA7:Zinc = complex of Zn2+, CA7
  CA13:Zinc = complex of CA13, Zn2+
References, PMID: 9336012, 20578724, 6433979, 8083199, 22001224, 6407977, 120192, 17427958, 2169869, 3080418, 8399223, 6819139, 4994926, 20493921, 21282642, 9635771, 20349499, 1554744, 234739
Follows, from another pathway: IDH3 complex decarboxylates isocitrate (in Citric acid cycle (TCA cycle)); IDH2 dimer decarboxylates isocitrate (in Citric acid cycle (TCA cycle)); OGDH dimer decarboxylates 2-OG (in Succinyl-CoA Biosynthesis)
Followed by: step 2

Step 2. Carbonic anhydrase dehydrates bicarbonate (cytosol)
Reaction: HCO3- + H+ -> CO2 + H2O
Takes place in: cytosol
Enzyme or catalyst: CA1,2,3,7,13:Zinc, carbonate dehydratase activity (EC 4.2.1.1)
Carbonic anhydrase I (CA1, Khalifah 1971, Simonsson et al. 1982, Ren and Lindskog 1992), carbonic anyhydrase II (CA2, Tibell et al. 1984, Jones and Shaw 1983, Pesando 1975, Ghannam et al. 1986), carbonic anhydrase III (CA3, Carter et al. 1979, Tu et al. 1990, Tu et al. 1994, Tu et al. 1998, Silverman et al. 1993), carbonic anhydrase VII (CA7, Bootorabi et al. 2010, Gitto et al. 2010) dehydrate cytosolic bicarbonate to yield water and carbon dioxide (reviewed in Lindskog 1997). Depending on the concentrations of reactants the reaction is reversible.
CA2 and CA7 have high catalytic activity, CA1 has low activity (10% of the activity of CA2), and CA3 has very low activity (1% of the activity of CA2). CA1 and CA2 are found in erythrocytes. CA2 is also found in kidney, lung, and white muscle where it facilitates diffusion of carbon dioxide. CA3 is found in red muscle where it participates in resistance against oxidative stress.
References, PMID: 9336012, 20578724, 6433979, 8083199, 22001224, 6407977, 120192, 17427958, 2169869, 3080418, 8399223, 6819139, 4994926, 20493921, 21282642, 9635771, 20349499, 1554744, 234739

Step 3. Carbonic anhydrase hydrates carbon dioxide (plasma membrane)
Reaction: CO2 + H2O -> HCO3- + H+
Takes place in: extracellular region
Enzyme or catalyst: CA4,9,14,12:Zn2+ [plasma membrane], carbonate dehydratase activity (EC 4.2.1.1)
Carbonic anhydrase IV (CA4, Zhu and Sly 1990, Okuyama et al. 1992, Baird et al. 1997, Innocenti et al. 2004), carbonic anhydrase IX (CA9, Wingo et al. 2001, Hilvo et al. 2008), carbonic anhydrase XII (CA12, Ulmasov et al. 2000, Pastorekova et al. 2008), and carbonic anhydrase XIV (CA14Ozensoy et al. 2005, Temperini et al. 2008) are membrane-bound enzymes that hydrate extracellular carbon dioxide to yield bicarbonate and a proton.Carbonic anhydrase deprotonates water to yield a zinc-hydroxyl group and a proton which is transferred to external buffer molecules via histidine or glutamate residues in carbonic anhydrase. The hydroxyl group reacts with carbon dioxide in the active site to yield bicarbonate. A water molecule displaces the bicarbonate and the reaction cycle begins again (reviewed in Lindskog 1997). Depending on the concentrations of reactants the reaction is reversible.
CA4 has high catalytic activity. CA9, CA12, and CA14 have moderate activity. CA4 is anchored to the extracellular face of the plasma membrane by glycosylphosphatidylinositol. CA9, CA12, and CA14 are single-pass transmembrane proteins. CA4 is found on the extracellular face of capillaries in kidney, lung, and muscle where it maintains the gradient of carbon dioxide between tissue and blood. CA9 and CA12 are found on basolateral membranes of epithelia. CA9 is inducible by Hypoxia-inducible factor 1 alpha (HIF1alpha) and acidifies the extracellular environment of tumors. In rodents CA15 is membrane anchored and has low activity; in primates CA15 is a pseudogene.
Where:
  CA4,9,14,12:Zn2+ = any of CA4:Zn2+, CA9:Zn2+, CA14:Zn2+, CA12:Zn2+ dimer
  CA4:Zn2+ = complex of Zn2+, N-seryl-glycosylphosphatidylinositolethanolamine-CA4
  N-seryl-glycosylphosphatidylinositolethanolamine-CA4: with N-seryl-glycosylphosphatidylinositolethanolamine at 284
  CA9:Zn2+ = complex of CA9, Zn2+
  CA14:Zn2+ = complex of CA14, Zn2+
  CA12:Zn2+ dimer = complex of 2 CA12:Zinc
  CA12:Zinc = complex of CA12, Zn2+
References, PMID: 9336012, 18162396, 18294854, 15501038, 9054574, 11676494, 7625839, 2111324, 18703501, 16006130, 11121027
Follows, from another pathway: IDH3 complex decarboxylates isocitrate (in Citric acid cycle (TCA cycle)); IDH2 dimer decarboxylates isocitrate (in Citric acid cycle (TCA cycle)); OGDH dimer decarboxylates 2-OG (in Succinyl-CoA Biosynthesis)
Followed by: step 5, step 6

Step 4. H2O + CO2 -> H+ + HCO3-
Reaction: CO2 + H2O -> HCO3- + H+
Takes place in: extracellular region
Enzyme or catalyst: CA6:Zinc, carbonate dehydratase activity (EC 4.2.1.1)
Carbonic anhydrase VI (CA6) hydrates carbon dioxide to yield bicarbonate and a proton (Thatcher et al. 1998, Nishimori et al. 2007).Carbonic anhydrase deprotonates water to yield a zinc-hydroxyl group and a proton which is transferred to external buffer molecules via histidine or glutamate residues in carbonic anhydrase. The hydroxyl group reacts with carbon dioxide in the active site to yield bicarbonate. A water molecule displaces the bicarbonate and the reaction cycle begins again (reviewed in Lindskog 1997). Depending on the concentrations of reactants the reaction is reversible. CA6 is a major protein of saliva and is also known as gustin.
Where:
  CA6:Zinc = complex of Zn2+, CA6
References, PMID: 9336012, 17499996, 17228881, 9784398
Followed by: step 5, step 6

Step 5. H+ + HCO3- -> H2O + CO2
Reaction: HCO3- + H+ -> CO2 + H2O
Takes place in: extracellular region
Enzyme or catalyst: CA6:Zinc, carbonate dehydratase activity (EC 4.2.1.1)
Carbonic anhydrase VI (CA6) dehydrates bicarbonate to yield water and carbon dioxide (Thatcher et al. 1998, Nishimori et al. 2007). Depending on the concentrations of reactants the reaction is reversible. CA6 is a major protein of saliva and is also known as gustin.
References, PMID: 9336012, 17499996, 17228881, 9784398

Step 6. Carbonic anhydrase dehydrates bicarbonate (plasma membrane)
Reaction: HCO3- + H+ -> CO2 + H2O
Takes place in: extracellular region
Enzyme or catalyst: CA4,9,14,12:Zn2+ [plasma membrane], carbonate dehydratase activity (EC 4.2.1.1)
Carbonic anhydrase IV (CA4, Zhu and Sly 1990, Okuyama et al. 1992, Baird et al. 1997, Innocenti et al. 2004), carbonic anhydrase IX (CA9, Wingo et al. 2001, Hilvo et al. 2008), carbonic anhydrase XII (CA12, Ulmasov et al. 2000, Pastorekova et al. 2008), and carbonic anhydrase XIV (CA14, Ozensoy et al. 2005, Temperini et al. 2008) are membrane-bound enzymes that dehydrate bicarbonate to yield water and carbon dioxide. Depending on the concentrations of reactants the reaction is reversible.
CA4 has high catalytic activity. CA9, CA12, and CA14 have moderate activity. CA4 is anchored to the extracellular face of the plasma membrane by glycosylphosphatidylinositol. CA9, CA12, and CA14 are single-pass transmembrane proteins. CA4 is found on the extracellular face of capillaries in kidney, lung, and muscle where it maintains the gradient of carbon dioxide between tissue and blood. CA9 and CA12 are found on basolateral membranes of epithelia. CA9 is inducible by Hypoxia-inducible factor 1 alpha (HIF1alpha) and acidifies the extracellular environment of tumors. In rodents CA15 is membrane anchored and has low activity; in primates CA15 is a pseudogene.
References, PMID: 9336012, 18162396, 18294854, 15501038, 9054574, 11676494, 7625839, 2111324, 18703501, 16006130, 11121027

Step 7. Carbonic anhydrase hydrates carbon dioxide (mitochondria)
Reaction: CO2 + H2O -> HCO3- + H+
Takes place in: mitochondrial matrix
Enzyme or catalyst: CA5A,B:Zinc, carbonate dehydratase activity (EC 4.2.1.1)
Carbonic anhydrase VA (CA5A, Nagao et al. 1993, Franchi et al. 2003, Nishimori et al. 2007) and carbonic anhydrase VB (CA5B, Fujikawa-Adachi et al. 1999, Nishimori et al. 2005, Nishimori et al. 2007) hydrate carbon dioxide in mitochondria to yield bicarbonate and a proton. Carbonic anhydrase deprotonates water to yield a zinc-hydroxyl group and a proton which is transferred to external buffer molecules via histidine or glutamate residues in carbonic anhydrase. The hydroxyl group reacts with carbon dioxide in the active site to yield bicarbonate. A water molecule displaces the bicarbonate and the reaction cycle begins again (reviewed in Lindskog 1997). Depending on the concentrations of reactants the reaction is reversible.
Where:
  CA5A,B:Zinc = any of CA5A:Zinc, CA5B:Zinc
  CA5A:Zinc = complex of Zn2+, CA5A
  CA5B:Zinc = complex of CA5B, Zn2+
References, PMID: 9336012, 17761422, 10409679, 8356065, 16302824, 14611844
Follows, from another pathway: IDH3 complex decarboxylates isocitrate (in Citric acid cycle (TCA cycle)); IDH2 dimer decarboxylates isocitrate (in Citric acid cycle (TCA cycle)); OGDH dimer decarboxylates 2-OG (in Succinyl-CoA Biosynthesis)
Followed by: step 8

Step 8. Carbonic anhydrase dehydrates bicarbonate (mitochondria)
Reaction: HCO3- + H+ -> CO2 + H2O
Takes place in: mitochondrial matrix
Enzyme or catalyst: CA5A,B:Zinc, carbonate dehydratase activity (EC 4.2.1.1)
Carbonic anhydrase VA (CA5A, Nagao et al. 1993, Franchi et al. 2003, Nishimori et al. 2007) and carbonic anhydrase VB (CA5B, Fujikawa-Adachi et al. 1999, Nishimori et al. 2005, Nishimori et al. 2007) dehydrate bicarbonate in mitochondria to yield water and carbon dioxide (reviewed in Lindskog 1997). Depending on the concentrations of reactants the reaction is reversible.
References, PMID: 9336012, 17761422, 10409679, 8356065, 16302824, 14611844

Members (12): CA1, CA12, CA13, CA14, CA2, CA3, CA4, CA5A, CA5B, CA6, CA7, CA9